Pathway figure: Intestinal Flora Derived Metabolites Affect the Occurrence and Development of Cardiovascular Disease
Paper: Intestinal Flora Derived Metabolites Affect the Occurrence and Development of Cardiovascular Disease. Yinuo Wen, et al. J Multidiscip Healthc. 2022;15:2591-2603. PMC9656419, F2

Caption: Metabolic process of TMAO in vivo. Metabolism of TMAO: (I) TMA is absorbed into blood and oxidized to TMAO; (II) Excretion pathway of TMAO and other metabolites; (III) Metabolic reversal.,
